One subsystem of iSF_1195, a genome-scale metabolic model of Shigella flexneri 2a str. 301: 22 reactions and 22 genes.

1. 3-deoxy-D-arabino-heptulosonate 7-phosphate synthetase, EC 2.5.1.54
   D-Erythrose 4-phosphate + H2O + Phosphoenolpyruvate => 2-Dehydro-3-deoxy-D-arabino-heptonate 7-phosphate + Phosphate  (cytosol)
   Genes: aroF or aroG or aroH
   Rhea 14718, 14719; KEGG R01826; MetaNetX MNXR97218

2. 3-dehydroquinate synthase, EC 4.2.3.4
   2-Dehydro-3-deoxy-D-arabino-heptonate 7-phosphate => 3-Dehydroquinate + Phosphate  (cytosol)
   Genes: aroB
   Rhea 21968, 21970; KEGG R03083; MetaNetX MNXR97447

3. 3-dehydroquinate dehydratase, irreversible, EC 4.2.1.10
   3-Dehydroquinate => 3-Dehydroshikimate + H2O  (cytosol)
   Genes: aroD
   Rhea 21099, 21097; KEGG R03084; MetaNetX MNXR97449

4. Shikimate dehydrogenase, EC 1.1.1.25, 1.1.1.282
   3-Dehydroshikimate + H+ + Nicotinamide adenine dinucleotide phosphate - reduced <=> Nicotinamide adenine dinucleotide phosphate + Shikimate  (cytosol)
   Genes: aroE or aroE
   Rhea 17739, 17738; KEGG R02413; MetaNetX MNXR104378

5. Shikimate kinase, EC 2.7.1.71
   ATP + Shikimate => ADP + H+ + Shikimate 5-phosphate  (cytosol)
   Genes: aroK or aroL
   Rhea 13121, 13122; KEGG R02412; MetaNetX MNXR104379

6. 3-phosphoshikimate 1-carboxyvinyltransferase, EC 2.5.1.19
   Phosphoenolpyruvate + Shikimate 5-phosphate <=> 5-O-(1-Carboxyvinyl)-3-phosphoshikimate + Phosphate  (cytosol)
   Genes: aroA
   Rhea 21259, 21257; KEGG R03460; MetaNetX MNXR103226

7. Chorismate synthase, EC 4.2.3.5
   5-O-(1-Carboxyvinyl)-3-phosphoshikimate => Chorismate + Phosphate  (cytosol)
   Genes: aroC
   Rhea 21020, 21023; KEGG R01714; MetaNetX MNXR96709

8. Anthranilate synthase, EC 4.1.3.27
   Chorismate + L-Glutamine => Anthranilate + L-Glutamate + H+ + Pyruvate  (cytosol)
   Genes: trpD and trpE
   Rhea 21734, 21733; KEGG R00986; MetaNetX MNXR95843

9. Anthranilate phosphoribosyltransferase, EC 2.4.2.18
   Anthranilate + 5-Phospho-alpha-D-ribose 1-diphosphate => Diphosphate + N-(5-Phospho-D-ribosyl)anthranilate  (cytosol)
   Genes: trpD
   Rhea 11771, 11770; KEGG R01073; MetaNetX MNXR95842

10. Phosphoribosylanthranilate isomerase (irreversible), EC 5.3.1.24
   N-(5-Phospho-D-ribosyl)anthranilate => 1-(2-Carboxyphenylamino)-1-deoxy-D-ribulose 5-phosphate  (cytosol)
   Genes: trpC
   Rhea 21543, 21542; KEGG R03509; MetaNetX MNXR103156

11. Indole-3-glycerol-phosphate synthase, EC 4.1.1.48
   1-(2-Carboxyphenylamino)-1-deoxy-D-ribulose 5-phosphate + H+ => C'-(3-Indolyl)-glycerol 3-phosphate + CO2 + H2O  (cytosol)
   Genes: trpC
   Rhea 23476, 23479; KEGG R03508; MetaNetX MNXR100814

12. Tryptophan synthase (indoleglycerol phosphate), EC 4.2.1.20
   C'-(3-Indolyl)-glycerol 3-phosphate + L-Serine => Glyceraldehyde 3-phosphate + H2O + L-Tryptophan  (cytosol)
   Genes: trpA and trpB
   Rhea 10535, 10533; KEGG R02722; MetaNetX MNXR104343

13. Tryptophanase (L-tryptophan), EC 4.1.99.1
   H2O + L-Tryptophan <=> Indole + Ammonium + Pyruvate  (cytosol)
   Genes: tnaA
   Rhea 19556, 19553; KEGG R00673; MetaNetX MNXR104941

14. Tryptophan synthase (indole), EC 4.2.1.122, 4.2.1.20
   Indole + L-Serine => H2O + L-Tryptophan  (cytosol)
   Genes: trpA and trpB
   Rhea 26436, 26435; KEGG R00674; MetaNetX MNXR104946

15. Tryptophan synthase (indoleglycerol phosphate), EC 4.1.2.8, 4.2.1.20
   C'-(3-Indolyl)-glycerol 3-phosphate => Glyceraldehyde 3-phosphate + Indole  (cytosol)
   Genes: trpA and trpB
   Rhea 14082, 14081; KEGG R02340; MetaNetX MNXR99889

16. Phenylalanine transaminase, EC 2.6.1.57, 2.6.1.5, 2.6.1.9, 2.6.1.1
   2-Oxoglutarate + L-Phenylalanine <=> L-Glutamate + Phenylpyruvate  (cytosol)
   Genes: tyrB or aspC or ilvE
   Rhea 25153, 25155; KEGG R00694; MetaNetX MNXR126234

17. Tyrosine transaminase, EC 2.6.1.57, 2.6.1.5, 2.6.1.9, 2.6.1.1
   2-Oxoglutarate + L-Tyrosine <=> 3-(4-Hydroxyphenyl)pyruvate + L-Glutamate  (cytosol)
   Genes: tyrB or aspC
   Rhea 15094, 15096; KEGG R00734; MetaNetX MNXR105000

18. Chorismate mutase, EC 5.4.99.5
   Chorismate => Prephenate  (cytosol)
   Genes: pheA or tyrA
   Rhea 13897, 13899; KEGG R01715; MetaNetX MNXR96708

19. Prephenate dehydrogenase, EC 1.3.1.12
   Nicotinamide adenine dinucleotide + Prephenate => 3-(4-Hydroxyphenyl)pyruvate + CO2 + Nicotinamide adenine dinucleotide - reduced  (cytosol)
   Genes: tyrA
   Rhea 13872, 13870; KEGG R01728; MetaNetX MNXR103121

20. Prephenate dehydratase, EC 4.2.1.91, 4.2.1.51
   H+ + Prephenate => CO2 + H2O + Phenylpyruvate  (cytosol)
   Genes: pheA
   Rhea 21648, 21649; KEGG R01373; MetaNetX MNXR126086

21. Quinate dehydrogenase, EC 1.1.1.24, 1.1.1.282
   Nicotinamide adenine dinucleotide + Quinate <=> 3-Dehydroquinate + 2 H+ + Nicotinamide adenine dinucleotide - reduced  (cytosol)
   Genes: aroE
   Rhea 22365, 22367; KEGG R01872; MetaNetX MNXR103398

22. Phospho-L-tyrosine phosphatase (periplasmic)
   H2O + Phosphotyrosine => Phosphate + L-Tyrosine  (periplasm)
   Genes: aphA
   Rhea 30866, 30863; MetaNetX MNXR104998

Genes: trpD, trpE, pheA, tyrA, aroC, aroF, aroG, aroH, aroB, aroD, trpC, tyrB, aspC, ilvE, aroA, aroE, aroK, aroL, tnaA, trpA, trpB, aphA

Subsystem: Tyrosine, Tryptophan, and Phenylalanine Metabolism